Relations of Homo sapiens DUSP6 in HumanCyc, through Pathway Commons
The pairs below are inferred automatically from reactions and complexes. Any citations are for those, not for the pair itself.

DUSP6 catalyses a step that precedes the step catalysed by GALNT1 [PMID 7592619, 8690719]; GALNT10; GALNT11; GALNT12; GALNT13; GALNT14; GALNT15; GALNT16; GALNT17; GALNT18; GALNT2; GALNT3; GALNT4; GALNT5; GALNT6; GALNT7; GALNT8; GALNT9; GALNTL6; OGT [PMID 2137449]; SELENOO [PMID 30270044]; TPST1 [PMID 9501187]; TPST2.